Relations of Homo sapiens ASCC2 in Comparative Toxicogenomics Database, through Pathway Commons
Pathway Commons computed the links between genes from records about chemicals. Many just mean that two genes share a chemical or a treatment in the cited papers.

ASCC2 is affected by 2,3,7,8-tetrachlorodibenzodioxine [PMID 21570461, 22574217]; CGP 52608 [PMID 28238834]; N(alpha)-methyl-L-tryptophan [PMID 31054353]; Selenium [PMID 19244175]; aristolochic acid A [PMID 33212167]; atrazine [PMID 22378314, 31315571]; benzo[a]pyrene [PMID 27901495]; bisphenol A [PMID 31601247, 33376534]; cyclosporin A [PMID 25562108]; dicrotophos [PMID 28302478]; doxorubicin [PMID 29803840]; fulvestrant [PMID 31601247]; ivermectin [PMID 32959892]; lead(0) [PMID 28903495]; leflunomide [PMID 28988120]; methyl methanesulfonate [PMID 23649840, 26011545]; ribonucleotide; sodium arsenite [PMID 30528433]; valproic acid [PMID 17292431, 23179753, 25979313, 29154799].
ASCC2 is in a complex with RORA.